(12R)-hydroxy-(9Z)-octadecenoate + reduced [NADPH--hemoprotein reductase] + O2 = (12R),18-dihydroxy-(9Z)-octadecenoate + oxidized [NADPH--hemoprotein reductase] + H2O + H(+)
Rhea reaction RHEA:49384

Left side:
- (12R)-hydroxy-(9Z)-octadecenoate [ricinoleate]: CHEBI:91295; formula C18H33O3, charge -1; SMILES CCCCCC[C@@H](O)C/C=C\CCCCCCCC(=O)[O-]
- reduced [NADPH--hemoprotein reductase]: GENERIC:11964; reactive part FMNH2 (CHEBI:57618)
- O2 [dioxygen]: CHEBI:15379; formula O2, charge 0; SMILES O=O
Right side:
- (12R),18-dihydroxy-(9Z)-octadecenoate [(9Z,12R)-12,18-dihydroxyoctadecenoate]: CHEBI:91300; formula C18H33O4, charge -1; SMILES O=C([O-])CCCCCCC/C=C\C[C@H](O)CCCCCCO
- oxidized [NADPH--hemoprotein reductase]: GENERIC:11965; reactive part FMN (CHEBI:58210)
- H2O [water]: CHEBI:15377; formula H2O, charge 0; SMILES O
- H(+) [hydron]: CHEBI:15378; formula H, charge 1; SMILES [H+]
Reaction SMILES (left to right): CCCCCC[C@@H](O)C/C=C\CCCCCCCC(=O)[O-].CC1=C(C)C=C2C(=C1)NC1=C(NC(=O)NC1=O)N2C[C@H](O)[C@H](O)[C@H](O)COP(=O)([O-])[O-].O=O>>O=C([O-])CCCCCCC/C=C\C[C@H](O)CCCCCCO.CC1=C(C)C=C2C(=C1)/N=C1/C(=O)[N-]C(=O)N=C1N2C[C@H](O)[C@H](O)[C@H](O)COP(=O)([O-])[O-].[H]O[H].[H+]
Status: approved, chemically balanced.

Enzymes curated in Swiss-Prot (1 proteins, 1 organisms):
- Homo sapiens (Human): CYP4F3, Cytochrome P450 4F3 (Q08477; physiological direction left-to-right; experimental; PMID:9675028)

Literature: PMID:9675028
